Pathway figure: miRNA biogenesis
Paper: Control of seminal fluid protein expression via regulatory hubs in Drosophila melanogaster. Irina Mohorianu, et al. Proc Biol Sci. 2018 Sep 26;285(1887):20181681. PMC6170815, F1

Caption: miRNA biogenesis. The miRNA biosynthesis pathway in Drosophila melanogaster, to indicate the Drosha manipulation applied in the empirical validation.
